Protein: STIL (STIL centriolar assembly protein)
Species: Homo sapiens
Database: PhosphoSitePlus regulatory sites
Protein type: Cell cycle regulation; Cell development/differentiation; Oncoprotein
UniProt: Q15468

Modified sites with a known effect (4):
- S395 phosphorylation: MPIHDHDsGVEDEDF | domain STIL_N | function: protein degradation; molecular association, regulation; ubiquitination | protein binding: BTRC (induced) | PMID 29445034
- S428 phosphorylation: QPSVPELsLVLDGNF | domain STIL_N | function: molecular association, regulation; intracellular localization | process: cell cycle regulation; cytoskeletal reorganization | protein binding: CENPJ (induced) | PMID 31115335
- S1108 phosphorylation: DRSTVGLsLISPNNM | function: molecular association, regulation; intracellular localization | process: cytoskeletal reorganization | protein binding: SAS6 (induced) | note: promotes centriole duplication, centriole recruitment of STIL | PMID 26101219
- S1116 phosphorylation: LISPNNMsFATKKYM | function: molecular association, regulation; intracellular localization | process: cell cycle regulation; cytoskeletal reorganization | protein binding: SAS6 (induced) | PMID 26101219; 31115335
